Source: MetaCyc pathway diagram

Processes:
1. (1S,2R)-1-C-(indol-3-yl)glycerol 3-phosphate <=> D-glyceraldehyde 3-phosphate + indole
   catalysed by: BX1; IGL; TrpA; TrpA (inhibited by indolepropanol phosphate)
2. H+ + O2 + indole + NAD(P)H => H2O + indolin-2-one + NAD(P)+
   catalysed by: BX2
3. H+ + O2 + NAD(P)H + indolin-2-one => H2O + 3-hydroxyindolin-2-one + NAD(P)+
   catalysed by: BX3
4. O2 + NAD(P)H + H+ + 3-hydroxyindolin-2-one => HBOA + H2O + NAD(P)+
   catalysed by: BX4
5. HBOA + NAD(P)H + O2 => DIBOA + NAD(P)+ + H2O
   catalysed by: BX5
6. UDP-α-D-glucose + DIBOA => UDP + DIBOA-Glc
   catalysed by: DIBOA 2-D-glucosyltransferase
7. 2-oxoglutarate + O2 + DIBOA-Glc => succinate + TRIBOA-β-D-glucoside + CO2
   catalysed by: DIMBOA-glucoside dioxygenase
8. SAM + TRIBOA-β-D-glucoside => DIMBOA-β-D-glucoside + H+ + SAH
   catalysed by: TRIBOA-glucoside methyltransferase

Pathway name: superpathway of benzoxazinoid glucosides biosynthesis

Identifier: PWY-4161
